MNXR163429: reaction in the MetaNetX namespace

Reaction: (S)-3-acetyloctanal + Amino acid = 2-Methyl-3-n-amyl-dihydropyrrole + a 2-oxo acid
Not balanced or not checked.
Compounds:
- (S)-3-acetyloctanal (MNXM146335; chebi:82759), C10H18O2, charge 0, SMILES CCCCC[C@@H](CC=O)C(C)=O
- Amino acid (MNXM735845; keggC:C00045), C2H4NO2*, charge 0, SMILES [*]C(N)C(=O)O
- 2-Methyl-3-n-amyl-dihydropyrrole (MNXM147731; keggC:C21571), C10H19N, charge 0, SMILES CCCCCC1CCN=C1C
- a 2-oxo acid (named as in the source reaction)
EC numbers: 2.6.1.-

The same reaction in each source database:
- KEGG R11672: (S)-3-Acetyloctanal + Amino acid <=> 2-Methyl-3-n-amyl-dihydropyrrole + 2-Oxo acid
